lrrc10 (ZFIN:ZDB-GENE-071119-6)
GO-CAM causal activity model. Organism: Danio rerio.

Annotated activities:
- lrrc10 acts causally upstream of or within cardiac muscle tissue regeneration [PMID 30462998]
- lrrc10 acts causally upstream of or within heart contraction [PMID 17601532]
- lrrc10 acts causally upstream of or within heart looping [PMID 17601532]